Organism: Akkermansia muciniphila (strain ATCC BAA-835 / DSM 22959 / JCM 33894 / BCRC 81048 / CCUG 64013 / CIP 107961 / Muc)

Sub-pathway: D-glycero-alpha-D-manno-heptose 7-phosphate and D-glycero-beta-D-manno-heptose 7-phosphate from sedoheptulose 7-phosphate
Step 1 of 1: Phosphoheptose isomerase, gene gmhA (Amuc_0414), UniProt B2UNE0, EC 5.3.1.28
  2 D-sedoheptulose 7-phosphate = D-glycero-alpha-D-manno-heptose 7-phosphate + D-glycero-beta-D-manno-heptose 7-phosphate [RHEA:27489]
  Cofactors: Zn(2+)
  Location: Cytoplasm
  Evidence for the pathway: by sequence model

Pathway: D-glycero-D-manno-heptose 7-phosphate biosynthesis (carbohydrate biosynthesis) in Akkermansia muciniphila (strain ATCC BAA-835 / DSM 22959 / JCM 33894 / BCRC 81048 / CCUG 64013 / CIP 107961 / Muc).
